MNXR203279: reaction in the MetaNetX namespace

Reaction: S-adenosyl-L-homocysteine + H(+) + N-methylmescaline = mescaline + S-adenosyl-L-methionine
Mass and charge balanced.
Compounds:
- S-adenosyl-L-homocysteine (MNXM1102167; chebi:57856), C14H20N6O5S, charge 0, SMILES NC1=NC=NC2=C1N=CN2[C@@H]1O[C@H](CSCC[C@H]([NH3+])C(=O)[O-])[C@@H](O)[C@H]1O
- H(+) (MNXM1; mnx:PROTON), H, charge 1, SMILES [H+]
- N-methylmescaline (MNXM63876; chebi:231781), C12H20NO3, charge 1, SMILES C[NH2+]CCC1=CC(OC)=C(OC)C(OC)=C1
- mescaline (MNXM12238; chebi:231762), C11H18NO3, charge 1, SMILES COC1=CC(CC[NH3+])=CC(OC)=C1OC
- S-adenosyl-L-methionine (MNXM1363767; chebi:59789), C15H23N6O5S, charge 1, SMILES C[S+](CC[C@H]([NH3+])C(=O)[O-])C[C@H]1O[C@@H](N2C=NC3=C2N=CN=C3N)[C@H](O)[C@@H]1O

The same reaction in each source database:
- Rhea 81035: mescaline + S-adenosyl-L-methionine = N-methylmescaline + S-adenosyl-L-homocysteine + H(+)
